Reaction: H2O2 + 2 Guaiacol <-> H2O + 3,3'-Dimethoxydipheno-4,4'-quinone (SABIO-RK)

Homo sapiens: prostaglandin-endoperoxide synthase (EC 1.14.99.1), PTGS2 (P35354). Source: Role of Asn-382 and Thr-383 in activation and inactivation of human prostaglandin H synthase cyclooxygenase catalysis (PMID 14625295).
  - H2O2 + Guaiacol => 3,3'-Dimethoxydipheno-4,4'-quinone + H2O; cofactor Heme; rate law Michaelis-Menten; recombinant; pH 8, 23 °C; Km(H2O2) 0.0013 ± 0.0003 M, concentration(Guaiacol) 5.7e-05 M, concentration(Heme) 1e-06 M
  - Guaiacol + H2O2 => 3,3'-Dimethoxydipheno-4,4'-quinone + H2O; cofactor Heme
  - H2O2 + Guaiacol => H2O + 3,3'-Dimethoxydipheno-4,4'-quinone; cofactor Heme; rate law Michaelis-Menten; recombinant; pH 8, 23 °C; concentration(H2O2) 0.0022 M, concentration(Heme) 1e-06 M, Km(Guaiacol) 8e-05 ± 1e-05 M
  - H2O2 + Guaiacol => 3,3'-Dimethoxydipheno-4,4'-quinone + H2O; cofactor Heme
Ovis aries: prostaglandin-endoperoxide synthase (EC 1.14.99.1).
  - H2O2 + Guaiacol => 3,3'-Dimethoxydipheno-4,4'-quinone + H2O; rate law Michaelis-Menten; recombinant; pH 8, 4 °C; concentration(H2O2) 0 to 0.01 M, concentration(Guaiacol) 0.0045 M, Km(H2O2) 0.0017 to 0.0029 M, concentration(unknown compound) 3.8e-08 M, kcat 17 to 150 s^-1, kcat/Km(H2O2) 1e+04 to 5.4e+07 M^-1 s^-1